Pyrimidine metabolism in Kluyveromyces marxianus
Subsystem of Kluyveromyces_marxianus-GEM, a genome-scale metabolic model of Kluyveromyces marxianus. It holds 69 reactions and 36 genes.

- (S)-dihydroorotate + fumarate ⇌ orotate + succinate in the mitochondrion. (S)-Dihydroorotate:oxygen oxidoreductase, encoded by URA9 [KLMA_30480]. KEGG R01867.
- 5,6-dihydrothymine + H2O → 3-ureidoisobutyrate in the cytoplasm. 5,6-Dihydrothymine amidohydrolase (EC 3.5.2.2), encoded by PYD2 [KLMA_60002]. KEGG R03055.
- 5,6-dihydrouracil + H2O → 3-ureidopropionate in the cytoplasm. 5,6-Dihydrouracil amidohydrolase (EC 3.5.2.2), encoded by PYD2 [KLMA_60002]. KEGG R02269.
- H2O + UDP → H+ + phosphate + UMP in the cytoplasm. UDP phosphohydrolase (EC 3.6.1.5, 3.6.1.6), encoded by GDA1 [KLMA_30281] or YND1 [KLMA_50381]. KEGG R00155.
- ATP + UMP → ADP + UDP in the cytoplasm. ATP:UMP phosphotransferase (EC 2.7.4.4, 2.7.4.14, 2.7.4.22), encoded by KLMA_40365. KEGG R00158.
- H2O + UMP → phosphate + uridine in the cytoplasm. Uridine 5'-monophosphate phosphohydrolase (EC 3.1.3.5), encoded by ISN1 [KLMA_30643] or SDT1 [KLMA_30679]. KEGG R00963.
- ATP + uridine → ADP + H+ + UMP in the cytoplasm. ATP:uridine 5'-phosphotransferase (EC 2.7.1.48), encoded by DAS2 [KLMA_50229] or URK1 [KLMA_60464]. KEGG R00964.
- diphosphate + UMP → PRPP + uracil in the cytoplasm. UMP:diphosphate phospho-alpha-D-ribosyltransferase (EC 2.4.2.9), encoded by FUR1 [KLMA_10735]. KEGG R00966.
- diphosphate + orotidine 5-(dihydrogen phosphate) ⇌ orotate + PRPP in the cytoplasm. Orotidine-5'-phosphate:diphosphate phospho-alpha-D-ribosyl-transferase (EC 2.4.2.10), encoded by URA3 [KLMA_10731] or URA5 [KLMA_10587]. KEGG R01870.
- (S)-dihydroorotate + fumarate ⇌ orotate + succinate in the cytoplasm. (S)-Dihydroorotate:oxygen oxidoreductase, encoded by URA1 [KLMA_10832] or URA9 [KLMA_30480]. KEGG R01867.
- H2O + pseudouridine 5-phosphate ⇌ D-ribose 5-phosphate + uracil in the cytoplasm. uracil hydro-lyase (adding D-ribose 5-phosphate;pseudouridine-5'-phosphate-forming) (EC 4.2.1.70), encoded by DEG1 [KLMA_70448]. KEGG R01055.
- uridine + UTP → H+ + UDP + UMP in the cytoplasm. UTP:uridine 5'-phosphotransferase (EC 2.7.1.48), encoded by DAS2 [KLMA_50229] or URK1 [KLMA_60464]. KEGG R00967.
- GTP + uridine → GDP + 2 H+ + UMP in the cytoplasm. GTP:uridine 5'-phosphotransferase (EC 2.7.1.48), encoded by DAS2 [KLMA_50229] or URK1 [KLMA_60464]. KEGG R00968.
- ITP + uridine → H+ + IDP + UMP in the cytoplasm. ITP:uridine 5'-phosphotransferase (EC 2.7.1.48), encoded by DAS2 [KLMA_50229] or URK1 [KLMA_60464]. KEGG R00970.
- H2O + uridine → D-ribose + uracil in the cytoplasm. Uridine ribohydrolase (EC 3.2.2.3), encoded by URH1 [KLMA_10297]. KEGG R01080.
- dATP + uridine → dADP + H+ + UMP in the cytoplasm. dATP:uridine 5'-phosphotransferase (EC 2.7.1.48), encoded by DAS2 [KLMA_50229] or URK1 [KLMA_60464]. KEGG R01549.
- dGTP + uridine → dGDP + 2 H+ + UMP in the cytoplasm. dGTP:uridine 5'-phosphotransferase (EC 2.7.1.48), encoded by DAS2 [KLMA_50229] or URK1 [KLMA_60464]. KEGG R01880.
- dTTP + uridine → dTDP + 2 H+ + UMP in the cytoplasm. dTTP:uridine 5'-phosphotransferase (EC 2.7.1.48), encoded by DAS2 [KLMA_50229] or URK1 [KLMA_60464]. KEGG R02097.
- dTDP + H+ + H2O → dTMP + phosphate in the cytoplasm. dTDP phosphohydrolase (EC 3.6.1.5), encoded by YND1 [KLMA_50381]. KEGG R02092.
- dTMP + H2O → 2 H+ + phosphate + thymidine in the cytoplasm. Thymidylate 5'-phosphohydrolase (EC 3.1.3.5, 3.1.3.35), encoded by ISN1 [KLMA_30643] or SDT1 [KLMA_30679]. KEGG R01569.
- ATP + dTMP → ADP + dTDP + 2 H+ in the cytoplasm. ATP:dTMP phosphotransferase (EC 2.7.4.9, 2.7.4.12), encoded by CDC8 [KLMA_50226]. KEGG R02094.
- ATP + dTDP + H+ → ADP + dTTP in the cytoplasm. ATP:dTDP phosphotransferase (EC 2.7.4.6), encoded by NDK1 [KLMA_10663]. KEGG R02093.
- dTTP + H2O → dTDP + 2 H+ + phosphate in the cytoplasm. dTTP nucleotidohydrolase (EC 3.6.1.5, 3.6.1.39), encoded by YND1 [KLMA_50381]. KEGG R02095.
- cytidine + dTTP → CMP + dTDP + 2 H+ in the cytoplasm. dTTP:cytidine 5'-phosphotransferase (EC 2.7.1.48), encoded by DAS2 [KLMA_50229] or URK1 [KLMA_60464]. KEGG R02096.
- dCTP + uridine → dCDP + 2 H+ + UMP in the cytoplasm. dCTP:uridine 5'-phosphotransferase (EC 2.7.1.48), encoded by DAS2 [KLMA_50229] or URK1 [KLMA_60464]. KEGG R02327.
- ATP + dCMP ⇌ ADP + dCDP in the cytoplasm. ATP:dCMP phosphotransferase (EC 2.7.4.14), encoded by KLMA_40365. KEGG R01665.
- ATP + dCDP + H+ ⇌ ADP + dCTP in the cytoplasm. ATP:dCDP phosphotransferase (EC 2.7.4.6), encoded by NDK1 [KLMA_10663]. KEGG R02326.
- cytidine + dCTP → CMP + dCDP + 2 H+ in the cytoplasm. dCTP:cytidine 5'-phosphotransferase (EC 2.7.1.48), encoded by DAS2 [KLMA_50229] or URK1 [KLMA_60464]. KEGG R02371.
- dUTP + uridine → dUDP + 2 H+ + UMP in the cytoplasm. dUTP:uridine 5'-phosphotransferase (EC 2.7.1.48), encoded by DAS2 [KLMA_50229] or URK1 [KLMA_60464]. KEGG R02332.
- ATP + UDP ⇌ ADP + UTP in the cytoplasm. ATP:UDP phosphotransferase (EC 2.7.4.6), encoded by NDK1 [KLMA_10663]. KEGG R00156.
- H2O + UTP → H+ + phosphate + UDP in the cytoplasm. UTP phosphohydrolase (EC 3.6.1.5, 3.6.1.39), encoded by YND1 [KLMA_50381]. KEGG R00159.
- cytidine + UTP → CMP + H+ + UDP in the cytoplasm. UTP:cytidine 5'-phosphotransferase (EC 2.7.1.48), encoded by DAS2 [KLMA_50229] or URK1 [KLMA_60464]. KEGG R00516.
- ammonium + ATP + UTP → ADP + CTP + 2 H+ + phosphate in the cytoplasm. UTP:ammonia ligase (ADP-forming) (EC 6.3.4.2), encoded by URA7 [KLMA_70086]. KEGG R00571.
- CTP + H2O → CDP + H+ + phosphate in the cytoplasm. CTP phosphohydrolase (EC 3.6.1.5), encoded by YND1 [KLMA_50381]. KEGG R00569.
- CDP + H2O → CMP + H+ + phosphate in the cytoplasm. CDP phosphohydrolase (EC 3.6.1.5), encoded by YND1 [KLMA_50381]. KEGG R00514.
- CDP + TRX1 → dCDP + H2O + TRX1 disulphide in the cytoplasm. 2'-Deoxycytidine diphosphate:oxidized-thioredoxin 2'-oxidoreductase (EC 1.17.4.1), encoded by RNR1 [KLMA_50048] or RNR1 [KLMA_70170] or RNR2 [KLMA_30199]. KEGG R02024.
- H+ + NADPH + TRX1 disulphide → NADP(+) + TRX1 in the cytoplasm. NADPH:oxidized-thioredoxin oxidoreductase (EC 1.8.1.9), encoded by (TRR1 [KLMA_10682] and TRX2 [KLMA_60077]) or TRR1 [KLMA_10682]. KEGG R02016.
- CTP + H+ + TRX1 → dCTP + H2O + TRX1 disulphide in the cytoplasm. 2'-Deoxyuridine 5'-triphosphate:oxydized-thioredoxin 2'-oxidoreductase (EC 1.17.4.2), encoded by TRX2 [KLMA_60077]. KEGG R02022.
- dUTP + H2O + TRX1 disulphide ⇌ H+ + TRX1 + UTP in the cytoplasm. 2'-Deoxyuridine 5'-triphosphate:oxydized-thioredoxin 2'-oxidoreductase (EC 1.17.4.2), encoded by TRX2 [KLMA_60077]. KEGG R02023.
- ATP + H2O + L-glutamine + UTP → ADP + CTP + 2 H+ + L-glutamate + phosphate in the cytoplasm. UTP:L-glutamine amido-ligase (ADP-forming) (EC 6.3.4.2), encoded by URA7 [KLMA_70086]. KEGG R00573.
- H2O + UTP → diphosphate + H+ + UMP in the cytoplasm. Uridine triphosphate pyrophosphohydrolase (EC 3.6.1.8, 3.6.1.19), encoded by GDA1 [KLMA_30281] or HAM1 [KLMA_30042] or YND1 [KLMA_50381]. KEGG R00662.
- ATP + UDP ⇌ ADP + UTP in the mitochondrion. ATP:UDP phosphotransferase (EC 2.7.4.6), encoded by NDK1 [KLMA_10663]. KEGG R00156.
- ATP + UMP → ADP + UDP in the mitochondrion. ATP:UMP phosphotransferase (EC 2.7.4.4, 2.7.4.14, 2.7.4.22), encoded by KLMA_40365. KEGG R00158.
- H2O + UDP-D-glucose → D-glucose 1-phosphate + 2 H+ + UMP in the cytoplasm. UDP-glucose glucophosphohydrolase (EC 3.6.1.8, 3.6.1.9, 3.6.1.45), encoded by NPP1 [KLMA_10559]. KEGG R00287.
- CMP + H2O → cytidine + phosphate in the cytoplasm. Cytidine-5'-monophosphate phosphohydrolase (EC 3.1.3.5), encoded by ISN1 [KLMA_30643] or SDT1 [KLMA_30679]. KEGG R00511.
- ATP + cytidine → ADP + CMP + H+ in the cytoplasm. ATP:cytidine 5'-phosphotransferase (EC 2.7.1.48), encoded by DAS2 [KLMA_50229] or URK1 [KLMA_60464]. KEGG R00513.
- cytidine + GTP → CMP + GDP + 2 H+ in the cytoplasm. GTP:cytidine 5'-phosphotransferase (EC 2.7.1.48), encoded by DAS2 [KLMA_50229] or URK1 [KLMA_60464]. KEGG R00517.
- cytidine + ITP → CMP + H+ + IDP in the cytoplasm. ITP:cytidine 5'-phosphotransferase (EC 2.7.1.48), encoded by DAS2 [KLMA_50229] or URK1 [KLMA_60464]. KEGG R00962.
- cytidine + dATP → CMP + dADP + H+ in the cytoplasm. dATP:cytidine 5'-phosphotransferase (EC 2.7.1.48), encoded by DAS2 [KLMA_50229] or URK1 [KLMA_60464]. KEGG R01548.
- cytidine + H+ + H2O → ammonium + uridine in the cytoplasm. Cytidine aminohydrolase (EC 3.5.4.5), encoded by CDD1 [KLMA_50565]. KEGG R01878.
- cytidine + dGTP → CMP + dGDP + 2 H+ in the cytoplasm. dGTP:cytidine 5'-phosphotransferase (EC 2.7.1.48), encoded by DAS2 [KLMA_50229] or URK1 [KLMA_60464]. KEGG R02091.
- cytidine + dUTP → CMP + dUDP + 2 H+ in the cytoplasm. dUTP:cytidine 5'-phosphotransferase (EC 2.7.1.48), encoded by DAS2 [KLMA_50229] or URK1 [KLMA_60464]. KEGG R02372.
- 2 ATP + bicarbonate + H2O + L-glutamine → 2 ADP + carbamoyl phosphate + 2 H+ + L-glutamate + phosphate in the cytoplasm. hydrogen-carbonate:L-glutamine amido-ligase (ADP-forming, carbamate-phosphorylating) (EC 6.3.5.5), encoded by (CPA1 [KLMA_60286] and CPA2 [KLMA_80178]) or URA2 [KLMA_60037]. KEGG R00575.
- carbamoyl phosphate + L-aspartate → H+ + N-carbamoyl-L-aspartate + phosphate in the cytoplasm. carbamoyl-phosphate:L-aspartate carbamoyltransferase (EC 2.1.3.2), encoded by CPA1 [KLMA_60286] or CPA2 [KLMA_80178] or URA2 [KLMA_60037]. KEGG R01397.
- (S)-dihydroorotate + H2O ⇌ H+ + N-carbamoyl-L-aspartate in the cytoplasm. (S)-dihydroorotate amidohydrolase (EC 3.5.2.3), encoded by CPA1 [KLMA_60286] or CPA2 [KLMA_80178] or URA2 [KLMA_60037] or URA4 [KLMA_10633]. KEGG R01993.
- 2 ATP + bicarbonate + H2O + L-glutamine → 2 ADP + carbamoyl phosphate + 2 H+ + L-glutamate + phosphate in the mitochondrion. hydrogen-carbonate:L-glutamine amido-ligase (ADP-forming, carbamate-phosphorylating) (EC 6.3.5.5), encoded by (CPA1 [KLMA_60286] and CPA2 [KLMA_80178]) or URA2 [KLMA_60037]. KEGG R00575.
- H+ + orotidine 5-(dihydrogen phosphate) → CO2 + UMP in the cytoplasm. orotidine-5'-phosphate carboxy-lyase (UMP-forming) (EC 4.1.1.23), encoded by URA3 [KLMA_10731]. KEGG R00965.
- cytosine + H+ + H2O → ammonium + uracil in the cytoplasm. Cytosine aminohydrolase (EC 3.5.4.1), encoded by FCY1 [KLMA_80334]. KEGG R00974.
- H+ + NADPH + TRX1 disulphide → NADP(+) + TRX1 in the mitochondrion. NADPH:oxidized-thioredoxin oxidoreductase (EC 1.8.1.9), encoded by TRX3 [KLMA_20243] and GLR1 [KLMA_10787]. KEGG R02016.
- ATP + dTDP + H+ → ADP + dTTP in the mitochondrion. ATP:dTDP phosphotransferase (EC 2.7.4.6), encoded by NDK1 [KLMA_10663]. KEGG R02093.
- dUTP + H2O → diphosphate + dUMP + 2 H+ in the cytoplasm. dUTP nucleotidohydrolase (EC 3.6.1.19, 3.6.1.23), encoded by DUT1 [KLMA_50459]. KEGG R02100.
- ATP + dUMP → ADP + dUDP in the cytoplasm. ATP:dUMP phosphotransferase (EC 2.7.4.4, 2.7.4.9), encoded by CDC8 [KLMA_50226]. KEGG R02098.
- 5,10-methylenetetrahydrofolate + dUMP + 2 H+ → dihydrofolic acid + dTMP in the cytoplasm. 5,10-Methylenetetrahydrofolate:dUMP C-methyltransferase (EC 2.1.1.45), encoded by CDC21 [KLMA_10414]. KEGG R02101.
- dUMP + H2O → 2'-deoxyuridine + phosphate in the cytoplasm. 2'-Deoxyuridine 5'-monophosphate phosphohydrolase (EC 3.1.3.5), encoded by ISN1 [KLMA_30643] or SDT1 [KLMA_30679]. KEGG R02102.
- 2'-deoxyuridine + phosphate → 2-deoxy-D-ribose 1-phosphate + uracil in the cytoplasm. deoxyuridine:orthophosphate 2-deoxy-D-ribosyltransferase; (EC 2.4.2.1, 2.4.2.4, 2.4.2.23), encoded by PNP1 [KLMA_70249]. KEGG R02484.
- dCMP + H+ + H2O → ammonium + dUMP in the cytoplasm. dCMP aminohydrolase (EC 3.5.4.12), encoded by DCD1 [KLMA_20752]. KEGG R01663.
- dCMP + H2O → deoxycytidine + phosphate in the cytoplasm. 2'-Deoxycytidine 5'-monophosphate phosphohydrolase (EC 3.1.3.5), encoded by ISN1 [KLMA_30643] or SDT1 [KLMA_30679]. KEGG R01664.
- ATP + deoxycytidine → ADP + dCMP + H+ in the cytoplasm. ATP:deoxycitidine 5'-phosphotransferase (EC 2.7.1.74), encoded by URK1 [KLMA_60464]. KEGG R01666.
- deoxycytidine + H+ + H2O → 2'-deoxyuridine + ammonium in the cytoplasm. Deoxycytidine aminohydrolase (EC 3.5.4.5, 3.5.4.14), encoded by CDD1 [KLMA_50565]. KEGG R02485.

Genes: URA9, PYD2, GDA1, YND1, NDK1, KLMA_40365, NPP1, ISN1, SDT1, DAS2, URK1, URA7, CPA1, CPA2, URA2, HAM1, URA3, FUR1, FCY1, URH1, DCD1, URA1, URA5, CDD1, URA4, TRR1, TRX2, TRX3, GLR1, RNR1, RNR2, CDC8, DUT1, CDC21, PNP1, DEG1